Organism: Homo sapiens

Receptors in cell-cell communication lists:
VSIG8 (V-set and immunoglobulin domain-containing protein 8): listed by Cellinker (via LIANA)

Ligand: CD79A
Protein name: B-cell antigen receptor complex-associated protein alpha chain